Reaction: 4-Hydroxybenzoate + all-trans-Octaprenyl diphosphate <-> Diphosphate + 3-Octaprenyl-4-hydroxybenzoate (SABIO-RK)